Type: protein
Organism: Homo sapiens

Curated causal relations that act on it:
- SRC (Proto-oncogene tyrosine-protein kinase Src) up-regulates the activity of [this protein] by phosphorylation at Tyr10 (AAVACVDyFAADVLM).
  Evidence (PMID 22203677; Homo sapiens, Ishikawa cell): We further confirmed that the Tyr-10 residue of [this protein] is phosphorylated in uterine cells (Fig. 7c). Additional experiments using both pharmacological and dominant negative inhibitors of Src further supported a role for this tyrosine kinase in modulating the activity of [this protein] (Fig. 7, d and f).
- SRC_kinase_family (protein family: LCK, FYN, YES1, LYN, HCK, FGR, SRC, FRK, BLK) up-regulates the activity of [this protein] by phosphorylation at Tyr10 (AAVACVDyFAADVLM).
  Evidence (PMID 22203677): Phosphorylation of [this protein] was confirmed by in vivo (32)P incorporation and controlled by a Y10F site-directed mutant. Inhibition of Src-type tyrosine kinase signaling as well as the nonphosphorylatable Y10F mutation disrupted [this protein]-mediated gene silencing, demonstrating that its function is regulatable rather than constitutive.

Regulated entity: KLF16
Identifier: Q9BXK1
Protein name: Krueppel-like factor 16